S-adenosyl-L-methionine biosynthesis in Streptomyces avermitilis (strain ATCC 31267 / DSM 46492 / JCM 5070 / NBRC 14893 / NCIMB 12804 / NRRL 8165 / MA-4680)

Class: Amino-acid biosynthesis

Sub-pathway: S-adenosyl-L-methionine from L-methionine
Step 1 of 1: S-adenosylmethionine synthase, gene metK (SAV_6874), UniProt Q827Q0, EC 2.5.1.6
  L-methionine + ATP + H2O = S-adenosyl-L-methionine + phosphate + diphosphate [RHEA:21080]
  Cofactors: Mg(2+), K(+)
  Location: Cytoplasm
  Evidence for the pathway: by sequence model
